Graphical Summary of cell-type-specific responses to AgNP1 and AgNP2, AgNO3 and PVP
Differential transcriptomic and cytotoxic responses to polyvinylpyrrolidone-stabilized silver nanoparticles in breast cancer cells and human dermal fibroblasts. Jesús Gabriel González-Vega, et al. Sci Rep. 2026;16(NA). PMC13243664, F9

Graphical Summary of cell-type-specific responses to AgNP1 and AgNP2, AgNO3 and PVP. The schematic illustrates distinct adaptive stress responses induced by AgNP formulations in HDFa and MCF7 cells. In HDFa cells, responses are characterized by proteostasis imbalance and translation reprogramming, whereas MCF7 cells exhibit modulation of cell cycle regulation, RNA processing, and cytoskeletal remodeling pathways. Notably, these effects occur in the absence of predominant oxidative stress or classical apoptosis/necrosis pathway activation, highlighting context-dependent cellular adaptation to nanoparticle exposure
